# NtrC regulon

Organism: Ralstonia pickettii 12J
Source: RegPrecise 3
Regulator type: Transcription factor
Regulation mode: activator (repressor)
Size: 10 genes in 3 operons
Method: comparative genomics reconstruction; positions are relative to the first gene's start codon

Regulated operons:
Operon narK-nasD-nasE-nasB-nasA
  Site: TGCACCGAAAGCGTGCG at -272 (score 4.4)
  narK (Rpic_4163): Nitrate/nitrite antiporter
  nasD (Rpic_4164): Nitrite reductase, large subunit (EC 1.7.1.4)
  nasE (Rpic_4165): Nitrite reductase, small subunit (EC 1.7.1.4)
  nasB (Rpic_4166): Assimilatory nitrate reductase, small subunit (EC:1.7.99.4)
  nasA (Rpic_4167): Assimilatory nitrate reductase, large subunit (EC:1.7.99.4)
Operon glnA-ntrZ-ntrB-ntrC
  Site: TGCACCGTTTATGTGCG at -346 (score 4.7)
  glnA (Rpic_1086): Glutamine synthetase type I (EC 6.3.1.2)
  ntrZ (Rpic_1087): Conserved hypothetical signal peptide protein
  ntrB (Rpic_1088): Nitrogen regulation protein NR(II) (EC 2.7.3.-)
  ntrC (Rpic_1089): Nitrogen regulation protein NR(I), Fis family
Operon amtB
  Site: CGCACGACCATGGTGCG at -137 (score 4.9)
  amtB (Rpic_0087): Ammonium transporter

Biological process: Nitrogen assimilation
Effector: Phosphorylated NtrB, signal histidine kinase
Regulator family: Fis
Regulator locus tag: Rpic_1089
Regulog: NtrC - Ralstonia
